Organism: Escherichia coli K-12
EC: 4.1.2.-
Copies in the complex: 10

## Reactions catalysed
3-hydroxy-2,4-pentanedione 5-phosphate + Coenzyme A => Acetyl-CoA + Dihydroxyacetone phosphate

## Function
Could be involved in the degradation of phospho-AI-2, thereby terminating induction of the lsr operon and closing the AI-2 signaling cycle.

Enzyme or complex: 3-hydroxy-2,4-pentadione 5-phosphate thiolase (lsrF, UniProt P76143)